Pathway figure: Pre-IL-36 require processing by neutrophil-derived proteases, resulting in bioactive IL-36 agonists or antagonists
Paper: Generalized pustular psoriasis: Advances in pathogenesis, diagnosis, and treatment. Zhen Li, et al. Chin Med J (Engl). 2025 Sep 08;139(12). PMC13282048, F1
Text mining of the figure suggests these Homo sapiens genes: PDC, CD4, IL36A, SERPINA1, SERPINA3, MPO, MYD88, TNIP1, CARD14, CCL3

Caption: Pre-IL-36 require processing by neutrophil-derived proteases, resulting in bioactive IL-36 agonists or antagonists. IL-36α/β/γ form complexes with IL-36R to recruit IL-1 receptor helper protein (IL-1RAcP) co-receptors. Then, binds to MyD88, activates NF-κB and mitogen-activated protein kinase signaling pathways, regulates downstream transcription of target genes, and generates inflammatory responses. This pathway can be antagonized by IL-36Ra. IL-36 cytokines also induce the expression of multiple cytokines (IL-1β, IL-17A, IL-23, and TNF-α), further spreading this pro-inflammatory cycle. CD4+: CD4+ T cells; CXCL: Chemokines (CXCL1, CXCL2, CXCL8) ; DC: Dendritic cells; Mon: Monocytes; MPO: Myeloperoxidase; NETs: Neutrophil extracellular traps; NF-κB: Nuclear factor-kappa B; Pre-IL-36: Precursor form of IL-36 cytokines; pDC: Plasmacytoid dendritic cells; SERPINA1/3: Serine protease inhibitors 1/3; TNF: Tumor necrosis factor
